Relations of Homo sapiens ANGPTL3 in Comparative Toxicogenomics Database, through Pathway Commons

ANGPTL3 is affected by 17beta-estradiol [PMID 20106945]; 5-fluorouracil [PMID 32535746]; N-Nitrosopyrrolidine [PMID 32234424]; O-methyleugenol [PMID 32234424]; acetylsalicylic acid [PMID 27089845]; aflatoxin B1 [PMID 20106945, 27153756]; allopurinol [PMID 32535746]; amiodarone [PMID 27089845]; benzo[a]pyrene [PMID 19770486, 32234424]; bisphenol A [PMID 25181051, 31715268, 33221593]; chenodeoxycholic acid [PMID 27174168]; citric acid [PMID 27089845]; cyclosporin A [PMID 19770486, 20106945, 23830897, 27989131]; dicrotophos [PMID 28302478]; indometacin [PMID 32535746]; paracetamol [PMID 29067470]; perfluorooctane-1-sulfonic acid [PMID 27153767]; phenobarbital [PMID 19159669]; rifampicin [PMID 32535746]; sodium arsenite [PMID 29301061, 29361514, 37682722]; sulindac [PMID 32535746]; tamoxifen [PMID 27089845]; thapsigargin [PMID 32535746]; tianeptine [PMID 27089845]; troglitazone [PMID 32535746].
ANGPTL3 is affected by tunicamycin [PMID 32535746]; valproic acid [PMID 27089845, 29154799].